Exploiting DNA Damage Repair in Precision Cancer Therapy: BRCA1 as a Prime Therapeutic Target
Exploiting DNA Damage Repair in Precision Cancer Therapy: BRCA1 as a Prime Therapeutic Target. Liliana Raimundo, et al. Cancers (Basel). 2021 Jul;13(14):3438. PMC8303227, F1

DNA damage agents and cellular repair pathways. DNA damage repair (DDR) pathways are activated in response to endogenous stresses (e.g., base depurination, deamination and reactive by-products of cellular metabolism) or exogenous exposure to different types of radiation or genotoxic agents. DDR comprises a network of proteins that are either DNA damage sensors, signalling mediators or effector proteins that execute DNA repair. The base excision repair (BER) pathway for single-strand breaks (SSBs), repairs minor DNA changes originated from oxidized or alkylated bases and small base adducts, with poly(ADP)-ribose polymerase (PARP) being the major player. The nucleotide base excision repair (NER) pathway deals with modified nucleotides that change the double helix structure, such as those induced by ultraviolet (UV) light. The mismatch repair (MMR) pathway deals with DNA damage that disturb the DNA helical structure and replication errors as substitution, insertions and deletions. Four different DDR mechanisms are described for double-strand breaks (DSBs) repair: homologous recombination (HR), non-homologous end joining (NHEJ), alternative NHEJ and single-strand annealing (SSA) pathways. Loss or aberrations in DDR proteins allows cell cycle proliferation and evasion of apoptotic events, resulting in increased genomic instability and cancer development. Radiotherapy (Rtx); Apurinic/apyrimidinic endonuclease 1 (APE1); MRE11/RAD50/NSB1 (MRN); Xeroderma pigmentosum, complementation group C (XPC); DNA damage-binding protein 2 (DDB2); Cockayne syndrome group A (CSA); MutS homolog 2, 3 and 6 (MSH2, MSH3 and MSH6); MutL homolog 1 (MLH1); Ataxia-telangiectasia mutated (ATM); Ataxia telangiectasia and Rad3-related (ATR); Mitogen-activated protein kinase-2 (MK2); C-terminal-binding interacting protein (CtIP); Breast cancer susceptibility 1 and 2 (BRCA1 and BRCA2); BRCA1-associated RING domain (BARD1); Partner and localizer of BRCA2 (PALB2); Replication protein A (RPA); DNA-dependent protein kinase (DNA-PK); X-Ray repair cross complementing 1 and 4 (XRCC1 and XRCC4); Polynucleotide kinase 3’-phosphatase (PNKP); DNA polymerase beta (POLB); Flap structure-specific endonuclease 1 (FEN1); DNA ligase 1, 3A and 4 (LIG1, LIG3A and LIG4); DNA topoisomerase 1 and 3 (TOP1 and TOPOIII); Essential meiotic structure-specific endonuclease 1 (EME1); Regulator of telomere elongation helicase 1 (RTEL1); Bloom syndrome protein (BLM); DNA polymerase theta (POLQ); PCNA-associated recombination inhibitor protein (PARI); RecQ like helicase 5 (RECQL5); BRCA1-associated C-terminal helicase (BACH1); XRCC4-like factor (XLF); Aprataxin and PNKP like factor (APLF); Werner syndrome helicase (WRN); Xeroderma pigmentosum group G (XPG); Excision repair cross-complementation group 1 (ERCC1); DNA polymerase epsilon (POLE); DNA polymerase Delta 1 (POLD1); Exonuclease 1 (EXO1); DNA polymerase delta 1 (POLD).

Possible Homo sapiens genes, matched automatically to the figure's text: SSB, XRCC1, POLB, PNKP, FEN1, LIG1, TOP1, ATR, ATM, BARD1, BRCA1, PALB2, BRCA2, RAD52, EME1, MUS81, RTEL1, SLX4, BLM, POLQ, BACH1, XRCC4, LIG4, APLF, PAXX, WRN, DDB2, XPC, ERCC1, POLE, POLD1, MSH3, MSH2, MLH1, PMS2, MSH6, EXO1
Possible Mus musculus genes, matched automatically to the figure's text: Ssb, Xrcc1, Polb, Pnkp, Fen1, Lig1, Top1, Atr, Atm, Bard1, Brca1, Palb2, Brca2, Rad52, Eme1, Mus81, Rtel1, Slx4, Blm, Polq, Bach1, Xrcc4, Lig4, Aplf, Lig3, Paxx, Wrn, Ddb2, Xpc, Ercc1, Pole, Pold1, Msh3, Msh2, Mlh1, Pms2, Msh6, Exo1
